Small RNA: glmZ
Species: Escherichia coli K-12 MG1655
Database: sRNATarBase 3
Regulator gene: ncRNA

Activated targets (1):
- glmS, L-glutamine--D-fructose-6-phosphate aminotransferase: mRNA target, target positions -40..-22; sRNA positions 150..169
